SF3B2: innate immunity interactions
Curated in InnateDB. Organism: Homo sapiens.

EZH2 interacts with SF3B2 (physical association). anti bait coimmunoprecipitation, epithelial cell, prostate gland, PMID 24457600; affinity chromatography technology, PMID 24457600
RNF2 interacts with SF3B2 (physical association). anti bait coimmunoprecipitation, epithelial cell, prostate gland, PMID 24457600; affinity chromatography technology, PMID 24457600
SUZ12 interacts with SF3B2 (physical association). anti bait coimmunoprecipitation, epithelial cell, prostate gland, PMID 24457600; affinity chromatography technology, PMID 24457600
ZC3H8 interacts with SF3B2 (physical association). anti tag coimmunoprecipitation, epithelial cell, embryonic kidney cell line, PMID 26186194
ZRSR2 interacts with SF3B2 (physical association). anti tag coimmunoprecipitation, epithelial cell, embryonic kidney cell line, PMID 26186194